Organism: Arabidopsis thaliana
Source: ATRM (Arabidopsis Transcriptional Regulatory Map)

Activated targets (2):
- AGL20 (AT2G45660), AGAMOUS-like 20: PMID 10995392
- LFY (AT5G61850), floral meristem identity control protein LEAFY (LFY): PMID 10363371

Repressed targets (1):
- FLC (AT5G10140), K-box region and MADS-box transcription factor family protein: PMID 16737527, 10995392, 20100201, 12207655, 11283346, 17138694, 15037730

Regulon: LD regulon
Regulator gene: AT4G02560, Homeodomain-like superfamily protein
